Curated chemical-gene interactions, Comparative Toxicogenomics Database
Organism: Mus musculus

The compound results in increased phosphorylation of protein:
- Akt1, Plcg1, Prkaa1 (PMID 19901985)

The compound results in increased activity of protein:
- Nfe2l2 (PMID 30114225)

The compound results in decreased activity of protein:
- Stat5b (PMID 30114225)

Interactions in context:
- SLC22A4 protein affects the uptake of the compound (PMID 23221006)
- SLC22A4 protein results in increased susceptibility to the compound (PMID 23221006)

Compound: Phenformin (MeSH D010629)
